SNARE complex (Vti1b, Stx6, Stx7)
Mus musculus, CORUM

SNARE (N-ethylmaleimide-sensitive factor attachment protein receptor) complexes are responsible for membrane fusion in the secretory pathway.

Synonyms: Q-SNARE complex
Functions: vesicle fusion; exocytosis; Golgi apparatus
Purification: coimmunoprecipitation
Reference: PMID 15640147

Subunits (3):
- Vti1b (vesicle transport through interaction with t-SNAREs 1B): Vesicle transport through interaction with t-SNAREs homolog 1B 
- Stx7 (syntaxin 7): Syntaxin-7
- Stx6 (syntaxin 6): Syntaxin-6
